swrA regulon
Bacillus subtilis 168, SubtiWiki

swarming motility protein

Locus: BSU_35230

Activated targets (32):
Operon ylxF-fliK-flgD-flgE-swrD-fliL-fliM-fliY-cheY-fliO-fliP-fliQ-fliR-flhB-flhA-flhF-flhG-cheB-cheA-cheW-cheC-cheD-sigD-swrB
  - ylxF (BSU_16260), unknown
  - fliK (BSU_16270), flagellar hook-length control
  - flgD (BSU_16280), flagellar hook cap
  - flgE (BSU_16290), flagellar hook protein
  - swrD (BSU_16299), swarming protein
  - fliL (BSU_16300), flagellar protein required for flagellar formation, membrane protein
  - fliM (BSU_16310), flagellar C ring protein
  - fliY (BSU_16320), flagellar C ring protein
  - cheY (BSU_16330), two-component response regulator
  - fliO (BSU_16340), part of the type III CORE export apparatus
  - fliP (BSU_16350), part of the type III CORE export apparatus
  - fliQ (BSU_16360), part of the type III CORE export apparatus
  - fliR (BSU_16370), part of the type III CORE export apparatus
  - flhB (BSU_16380), part of the type III CORE export apparatus
  - flhA (BSU_16390), part of the type III CORE export apparatus
  - flhF (BSU_16400), signal recognition particle-like GTPase
  - flhG (BSU_16410), GTPase activating protein
  - cheB (BSU_16420), MCP-glutamate methylesterase / two-component response regulator-like
  - cheA (BSU_16430), two-component sensor kinase
  - cheW (BSU_16440), CheA modulator
  - cheC (BSU_16450), CheY-P phosphatase
  - cheD (BSU_16460), protein deaminase, CheC activity modulator
  - sigD (BSU_16470), RNA polymerase sigma factor SigD
  - swrB (BSU_16480), unknown
Operon flgB-flgC-fliE-fliF-fliG-fliH-fliI-fliJ-ylxF-fliK-flgD-flgE-swrD-fliL-fliM-fliY-cheY-fliO-fliP-fliQ-fliR-flhB-flhA-flhF-flhG-cheB-cheA-cheW-cheC-cheD-sigD-swrB
  - flgB (BSU_16180), flagellar basal-body rod protein
  - flgC (BSU_16190), flagellar basal-body rod protein
  - fliE (BSU_16200), flagellar hook-basal body protein
  - fliF (BSU_16210), flagellar basal-body M-ring protein
  - fliG (BSU_16220), flagellar C ring protein
  - fliH (BSU_16230), flagellar assembly protein
  - fliI (BSU_16240), flagellar-specific ATPase
  - fliJ (BSU_16250), flagellar protein required for formation of basal body
